shikimate dehydrogenase 2 (Shikimate dehydrogenase, aroE, UniProt P15770)

Organism: Escherichia coli K-12
EC: 1.1.1.25

Reactions catalysed
3-dehydroshikimate + NADPH + Hydrogen Ion => NADP + Shikimic acid

Function
Involved in nucleotide binding. Shikimate + NADP(+) = 3-dehydroshikimate + NADPH.